Curated chemical-gene interactions, Comparative Toxicogenomics Database
Organism: Mus musculus

Interactions in context:
- the compound inhibits the reaction [Acetic Acid results in increased expression of and results in increased secretion of IL6 protein] (PMID 26102009)
- the compound inhibits the reaction [Acetic Acid results in increased expression of MPO protein] (PMID 26102009)
- the compound inhibits the reaction [Lipopolysaccharides results in decreased expression of NFKBIA protein] (PMID 26102009)
- the compound inhibits the reaction [Acetic Acid results in increased expression of RELA protein] (PMID 26102009)
- the compound inhibits the reaction [Lipopolysaccharides results in increased expression of RELA protein] (PMID 26102009)
- the compound inhibits the reaction [Acetic Acid results in increased expression of and results in increased secretion of TNF protein] (PMID 26102009)

Effects on cell and tissue processes:
- the compound inhibits the reaction [Acetic Acid affects glutathione metabolic process], in Colon (PMID 26102009)
- the compound inhibits the reaction [[Acetic Acid affects glutathione metabolic process] which results in decreased abundance of Glutathione], in Colon (PMID 26102009)
- the compound inhibits the reaction [Acetic Acid results in increased lipid oxidation], in Colon (PMID 26102009)
- the compound inhibits the reaction [[Acetic Acid results in increased lipid oxidation] which results in increased abundance of Malondialdehyde], in Colon (PMID 26102009)
- the compound inhibits the reaction [Acetic Acid results in decreased positive regulation of superoxide dismutase activity], in Colon (PMID 26102009)

Compound: cavidine (MeSH C011188)
